MNXR204664: reaction in the MetaNetX namespace

Reaction: NADH (MNXM10) + trans-Tetradec-2-enoyl-[acyl-carrier protein] (MNXM1564110) = Myristoyl-ACP (n-C14:0ACP) (MNXM1564030) + NAD(+) (MNXM8)
Not balanced or not checked.
Compounds:
- NADH (MNXM10; chebi:57945), C21H27N7O14P2, charge -2, SMILES NC(=O)C1=CN([C@@H]2O[C@H](COP(=O)([O-])OP(=O)([O-])OC[C@H]3O[C@@H](N4C=NC5=C4N=CN=C5N)[C@H](O)[C@@H]3O)[C@@H](O)[C@H]2O)C=CC1
- trans-Tetradec-2-enoyl-[acyl-carrier protein] (MNXM1564110; vmhM:tmrs2eACP), C25H45N2O8PS*, charge -1, SMILES [*]OP(=O)([O-])OCC(C)(C)C(O)C(=O)NCCC(=O)NCCSC(=O)C=CCCCCCCCCCCC
- Myristoyl-ACP (n-C14:0ACP) (MNXM1564030; vmhM:myrsACP), C14H27OS*, charge 0, SMILES [*]SC(=O)CCCCCCCCCCCCC
- NAD(+) (MNXM8; chebi:57540), C21H26N7O14P2, charge -1, SMILES NC(=O)C1=CC=C[N+]([C@@H]2O[C@H](COP(=O)([O-])OP(=O)([O-])OC[C@H]3O[C@@H](N4C=NC5=C4N=CN=C5N)[C@H](O)[C@@H]3O)[C@@H](O)[C@H]2O)=C1

The same reaction in each source database:
- VMH EAR140x: h + Nicotinamide adenine dinucleotide - reduced + trans-Tetradec-2-enoyl-[acyl-carrier protein] => Nicotinamide adenine dinucleotide + Myristoyl-ACP (n-C14:0ACP)
